a holo ACPI domain within [AprB PKS] (cpd48602) in ModelSEED biochemistry

formula C11H21N2O7PRS, charge -2; SMILES *[NH2+][C@@H](COP(=O)([O-])OCC(C)(C)[C@@H](O)C(=O)NCCC(=O)NCCS)C(*)=O

MetaCyc AprB-ACP1-Domain

Formed in:
- H+ + Malonyl-CoA + (3S)-3-hydroxy-4,4-dimethylbutanoyl-[ACPI domain within AprB PKS] + a holo ACPII domain within [AprB PKS] <=> CoA + CO2 + (5S)-5-hydroxy-6,6-dimethyl-3-oxoheptanoyl-[ACPII domain within AprB PKS] + a holo ACPI domain within [AprB PKS] (rxn58032)
Consumed in:
- NADPH + 2 H+ + Malonyl-CoA + a holo ACPI domain within [AprB PKS] + pivaloyl-[ACP domain within AprA PKS] <=> NADP + CoA + CO2 + (3S)-3-hydroxy-4,4-dimethylbutanoyl-[ACPI domain within AprB PKS] + a holo ACP domain within [AprA PKS] (rxn57753)